Organism: Actinobacillus pleuropneumoniae serotype 5b (strain L20)

Member: UDP-glucose:protein N-beta-glucosyltransferase, gene APL_1635, UniProt A3N2T3, EC 2.4.1.-
  L-asparaginyl-[protein] + UDP-alpha-D-glucose = N(4)-(beta-D-glucosyl)-L-asparaginyl-[protein] + UDP + H(+) [RHEA:45952]
  Location: Cytoplasm

Pathway: protein glycosylation (protein modification) in Actinobacillus pleuropneumoniae serotype 5b (strain L20).
